Pathway figure: Transcriptome and Metabolome Analyses Reveal Differences in Terpenoid and Flavonoid Biosynthesis in Cryptomeria fortunei Needles Across Different Seasons
Paper: Transcriptome and Metabolome Analyses Reveal Differences in Terpenoid and Flavonoid Biosynthesis in Cryptomeria fortunei Needles Across Different Seasons. Yingting Zhang, et al. Front Plant Sci. 2022;13:862746. PMC9355645, F7
Text mining of the figure suggests these Homo sapiens genes: CPD, WAS, DHDDS, HMGCR, MVK

Caption: Metabolic pathway map of terpenoid-related biosynthesis pathways. SCC and WCC represent summer and winter C. fortunei needles, respectively. Small squares without/with lines indicate the expressed levels of unigenes/metabolites, and red/green/yellow text indicates up/down/both up- and downregulated genes or metabolites in WCC needles. The abbreviation of each gene is as follows: AAO3, abscisic-aldehyde oxidase; AFS1, alpha-farnesene synthase; ATESY, alpha-terpineol synthase; atoB, acetyl-CoA acetyltransferase; BAS1, PHYB activation tagged suppressor 1; CCD8, carlactone synthase; CISZOG, cis-zeatin O-glucosyltransferase; CKX, cytokinin dehydrogenase; CPD, cytochrome P450 family 90 subfamily A polypeptide 1; crtB, 15-cis-phytoene synthase; crtZ, beta-carotene 3-hydroxylase; CYP707A, (+)-abscisic acid 8'-hydroxylase; CYP735A, cytokinin trans-hydroxylase; CYP90D, 1,3-epi-6-deoxocathasterone 23-monooxygenase; CYP92A6, typhasterol/6-deoxotyphasterol 2alpha-hydroxylase; DET2, steroid 5-alpha-reductase; DHDDS, dehydrodolichyl diphosphate synthase; DWF4, steroid 22-alpha-hydroxylase; DXR, 1-deoxy-d-xylulose 5-phosphate reductoisomerase; DXS, 1-deoxy-D-xylulose-5-phosphate synthase; FNTA, farnesyltransferase alpha; GA20ox, gibberellin 20-oxidase; GGPS, geranyl diphosphate synthase; HMGCR, 3-hydroxy-3-methylglutaryl-CoA reductase; HMGCS, hydroxymethylglutaryl-CoA synthase; ispF, 2-C-methyl-D-erythritol 2,4-cyclodiphosphate synthase; ispH, 4-hydroxy-3-methylbut-2-en-1-yl diphosphate reductase; ispS, isoprene synthase; MD, (+)-neomenthol dehydrogenase; MVD, diphosphomevalonate decarboxylase; NCED, 9-cis-epoxycarotenoid dioxygenase; NES1, (3S,6E)-nerolidol synthase; lcyB, lycopene beta-cyclase; lcyE, lycopene epsilon-cyclase; STE24, saccharomyces cerevisiae zinc metallo-protease; SQLE, squalene monooxygenase; UGT73C, UDP-glucosyltransferase 73C; VDE, violaxanthin de-epoxidase; and ZDS, zeta-carotene desaturase.
